Organism: Homo sapiens
Source: PhosphoSitePlus regulatory sites

Modified sites with a known effect (1):
- S252 phosphorylation: PKLARQAsIELPSMA | domain Caldesmon | function: intracellular localization | note: in chemotaxing neutrophils | PMID 17481585

Protein: LSP1 (lymphocyte specific protein 1)
Protein type: Actin-binding; Motility/polarity/chemotaxis
UniProt: P33241
